LSM7 (LSM7 homolog, U6 small nuclear RNA associated (S. cerevisiae))
Signalling relations curated in SPIKE. Organism: Homo sapiens.

Interacts with: NPY1R (Y2H) [PMID 17145710]; LSM5 (Y2H) [PMID 17145710]; LSM2 (Y2H) [PMID 14667819, 17145710]; LSM3 (Y2H) [PMID 17145710]; MYH13 (Y2H) [PMID 17145710]; LSM4 (Y2H) [PMID 17145710]; LSM6 (Y2H) [PMID 17145710]; EXOSC8 (Y2H) [PMID 17145710]; LSM8 (Y2H) [PMID 17145710]; TACC1 (Y2H) [PMID 17145710]; SNRPD3 (Y2H) [PMID 17145710]; RAB29 (Y2H) [PMID 17145710]